MNXR104519: Sulfolipid 2'-O-acyltransferase (2'-18:4(5,9,12,15)/18:1(9Z)/16:0)

Reaction: Coniferonyl-coa (MNXM145706) + Sulfoquinovosyldiacylglycerol (1-(9Z)-octadecenoyl,2-hexadecanoyl, 18:1(9Z)/16:0) (MNXM146234) = 2'-O-all-cis-5,9,12,15-octadecatetraenoyl-sulfoquinovosyldiacylglycerol (2'-18:4(5,9,12,15)/18:1(9Z)/16:0) (MNXM146488) + CoA (MNXM727276)
Not balanced or not checked.
Compounds:
- Coniferonyl-coa (MNXM145706; biggM:cacoa)
- Sulfoquinovosyldiacylglycerol (1-(9Z)-octadecenoyl,2-hexadecanoyl, 18:1(9Z)/16:0) (MNXM146234; biggM:sqdg1819Z160)
- 2'-O-all-cis-5,9,12,15-octadecatetraenoyl-sulfoquinovosyldiacylglycerol (2'-18:4(5,9,12,15)/18:1(9Z)/16:0) (MNXM146488; biggM:asqdca1819Z160)
- CoA (MNXM727276; chebi:57287), C21H32N7O16P3S, charge -4, SMILES CC(C)(COP(=O)([O-])OP(=O)([O-])OC[C@H]1O[C@@H](N2C=NC3=C2N=CN=C3N)[C@H](O)[C@@H]1OP(=O)([O-])[O-])[C@@H](O)C(=O)NCCC(=O)NCCS

The same reaction in each source database:
- BiGG SQDGATCA1819Z160 (Sulfolipid 2'-O-acyltransferase (2'-18:4(5,9,12,15)/18:1(9Z)/16:0)): Coenzyme A + 2'-O-all-cis-5,9,12,15-octadecatetraenoyl-sulfoquinovosyldiacylglycerol (2'-18:4(5,9,12,15)/18:1(9Z)/16:0) = Coniferonyl-coa + Sulfoquinovosyldiacylglycerol (1-(9Z)-octadecenoyl,2-hexadecanoyl, 18:1(9Z)/16:0)
- ModelSEED rxn35085 (sulfolipid 2'-O-acyltransferase (2'-18:4(5,9,12,15)/18:1(9Z)/16:0); R_SQDGATCA1819Z160): coniferonyl-coa + Sulfoquinovosyldiacylglycerol (1-(9Z)-octadecenoyl,2-hexadecanoyl, 18:1(9Z)/16:0) = CoA + 2'-O-all-cis-5,9,12,15-octadecatetraenoyl-sulfoquinovosyldiacylglycerol (2'-18:4(5,9,12,15)/18:1(9Z)/16:0)
